Organism: Homo sapiens
Source: scConnect, family

Members (19):
1. CRABP1, CRABP2, FABP1, FABP12, FABP2, FABP3, FABP4, FABP5, FABP6, FABP7, FABP9, PMP2, RBP1, RBP2, RBP3, RBP4, RBP5, RBP7, RLBP1

Category: Fatty acid-binding proteins